TUBAL3: pathway-derived functional interactions
Reactome functional interaction network. Organism: Homo sapiens.

- TUBAL3 is functionally linked, without direction, to [same complex, shared input] TBCB, TBCC, TBCD, TBCE, TUBB1, TUBB2A, TUBB2B, TUBB3, TUBB4A, TUBB4B, TUBB6.
- TUBAL3 is functionally linked, without direction, to [same complex] CCT2, CCT3, CCT4, CCT5, CCT6A, CCT7, CCT8, TCP1.